MNXR149877: nucleotide:nucleoside 5'-phosphotransferase

Reaction: a 2'-deoxyribonucleoside 5'-phosphate + Nucleoside = 2-Deoxy-D-ribosyl-base + Nucleotide
Not balanced or not checked.
Compounds:
- a 2'-deoxyribonucleoside 5'-phosphate (MNXM6057; chebi:65317), C5H8O6P*, charge -2, SMILES [*][C@H]1C[C@H](O)[C@@H](COP(=O)([O-])[O-])O1
- Nucleoside (MNXM730848; seedM:cpd00595), C5H9O4*, charge 0, SMILES [*][C@@H]1O[C@H](CO)[C@@H](O)[C@H]1O
- 2-Deoxy-D-ribosyl-base (MNXM734514; seedM:cpd02055)
- Nucleotide (MNXM735417; seedM:cpd11634)

The same reaction in each source database:
- ModelSEED rxn14234 (nucleotide:nucleoside 5'-phosphotransferase): 2-Deoxy-D-ribosyl-base + Nucleotide = Deoxynucleoside 5'-phosphate + Nucleoside
